# RAC-alpha serine/threonine-protein kinase with phosphorylation  (RAC-alpha serine/threonine-protein kinase, AKT1, UniProt P31749)

Organism: Homo sapiens
Cofactors: Phosphate
EC: 2.7.11.1

## Function
AKT1 is one of 3 closely related serine/threonine-protein kinases (AKT1, AKT2 and AKT3) called the AKT kinase, and which regulate many processes including metabolism, proliferation, cell survival, growth and angiogenesis. This is mediated through serine and/or threonine phosphorylation of a range of downstream substrates. Over 100 substrate candidates have been reported so far, but for most of them, no isoform specificity has been reported. AKT is responsible of the regulation of glucose uptake by mediating insulin-induced translocation of the SLC2A4/GLUT4 glucose transporter to the cell surface. Phosphorylation of PTPN1 at 'Ser-50' negatively modulates its phosphatase activity preventing dephosphorylation of the insulin receptor and the attenuation of insulin signaling. Phosphorylation of TBC1D4 triggers the binding of this effector to inhibitory 14-3-3 proteins, which is required for insulin-stimulated glucose transport. AKT regulates also the storage of glucose in the form of glycogen by phosphorylating GSK3A at 'Ser-21' and GSK3B at 'Ser-9', resulting in inhibition of its kinase activity. Phosphorylation of GSK3 isoforms by AKT is also thought to be one mechanism by which cell proliferation is driven. AKT regulates also cell survival via the phosphorylation of MAP3K5 (apoptosis signal-related kinase). Phosphorylation of 'Ser-83' decreases MAP3K5 kinase activity stimulated by oxidative stress and thereby prevents apoptosis. AKT mediates insulin-stimulated protein synthesis by phosphorylating TSC2 at 'Ser-939' and 'Thr-1462', thereby activating mTORC1 signaling and leading to both phosphorylation of 4E-BP1 and in activation of RPS6KB1. AKT is involved in the phosphorylation of members of the FOXO factors (Forkhead family of transcription factors), leading to binding of 14-3-3 proteins and cytoplasmic localization. In particular, FOXO1 is phosphorylated at 'Thr-24', 'Ser-256' and 'Ser-319'. FOXO3 and FOXO4 are phosphorylated on equivalent sites. AKT has an important role in the regulation of NF-kappa-B-dependent gene transcription and positively regulates the activity of CREB1 (cyclic AMP (cAMP)-response element binding protein). The phosphorylation of CREB1 induces the binding of accessory proteins that are necessary for the transcription of pro-survival genes such as BCL2 and MCL1. AKT phosphorylates 'Ser-454' on ATP citrate lyase (ACLY), thereby potentially regulating ACLY activity and fatty acid synthesis. Activates the 3B isoform of cyclic nucleotide phosphodiesterase (PDE3B) via phosphorylation of 'Ser-273', resulting in reduced cyclic AMP levels and inhibition of lipolysis. Phosphorylates PIKFYVE on 'Ser-318', which results in increased PI(3)P-5 activity. The Rho GTPase-activating protein DLC1 is another substrate and its phosphorylation is implicated in the regulation cell proliferation and cell growth. AKT plays a role as key modulator of the AKT-mTOR signaling pathway controlling the tempo of the process of newborn neurons integration during adult neurogenesis, including correct neuron positioning, dendritic development and synapse formation. Signals downstream of phosphatidylinositol 3-kinase (PI(3)K) to mediate the effects of various growth factors such as platelet-derived growth factor (PDGF), epidermal growth factor (EGF), insulin and insulin-like growth factor I (IGF-I). AKT mediates the antiapoptotic effects of IGF-I. Essential for the SPATA13-mediated regulation of cell migration and adhesion assembly and disassembly. May be involved in the regulation of the placental development. Phosphorylates STK4/MST1 at 'Thr-120' and 'Thr-387' leading to inhibition of its: kinase activity, nuclear translocation, autophosphorylation and ability to phosphorylate FOXO3. Phosphorylates STK3/MST2 at 'Thr-117' and 'Thr-384' leading to inhibition of its: cleavage, kinase activity, autophosphorylation at Thr-180, binding to RASSF1 and nuclear translocation. Phosphorylates SRPK2 and enhances its kinase activity towards SRSF2 and ACIN1 and promotes its nuclear translocation. Phosphorylates RAF1 at 'Ser-259' and negatively regulates its activity. Phosphorylation of BAD stimulates its pro-apoptotic activity. Phosphorylates KAT6A at 'Thr-369' and this phosphorylation inhibits the interaction of KAT6A with PML and negatively regulates its acetylation activity towards p53/TP53.

## Reactions it takes part in
RAC-alpha serine/threonine-protein kinase => RAC-alpha serine/threonine-protein kinase with phosphorylation ; catalysed by 3-phosphoinositide-dependent protein kinase 1
PDK1+PDK2 => RAC-alpha serine/threonine-protein kinase with phosphorylation 
RAC-alpha serine/threonine-protein kinase with phosphorylation  => Ribosomal protein S6 kinase beta-1
PIP3 => RAC-alpha serine/threonine-protein kinase with phosphorylation 
3-phosphoinositide-dependent protein kinase 1 + p + RAC-alpha serine/threonine-protein kinase with phosphorylation  <=> AKT1_phosphate-phosphate complex + PPP2CA